Caption: Proposed biosynthetic pathway to meilingmycins. R, H or CH3; green circles, loading module or starter units; orange circles, methylmalonyl-CoA-specific modules or acetate-derived extender units; blue circles, malonyl-CoA-specific modules or propionate-derived extender units; pink circle, the thioesterase (TE) domain; KR*, nonfunctional ketoreductase domain deduced from meilingmycin structure; KRI, inactive ketoreductase domain; AT, acyltransferase; ATa, malonyl-CoA-specific AT; ATp, methylmalonyl-CoA-specific AT; ACP, acyl carrier protein; DH, dehydratase; ER, enoyl reductase; KR, ketoreductase; KS, ketosynthase.
Paper: Cloning of Separate Meilingmycin Biosynthesis Gene Clusters by Use of Acyltransferase-Ketoreductase Didomain PCR Amplification  . Yunlong He, et al. Appl Environ Microbiol. 2010 May;76(10):3283-3292. PMC2869129, F6
Pathway figure: Proposed biosynthetic pathway to meilingmycins
